MNXR199942: reaction in the MetaNetX namespace

Reaction: a D-alanyl-[SulM alanyl-carrier protein domain] (MNXM1562840) + a D-glutamyl-[D-glutamyl-carrier protein] (MNXM1562847) = a holo-[D-glutamyl-carrier protein] (MNXM1562845) + a D-glutamyl-gamma-D-alanyl-[SulM alanyl-carrier protein domain] (MNXM1562887) + H(+) (MNXM1)
Mass and charge balanced.
Compounds:
- a D-alanyl-[SulM alanyl-carrier protein domain] (MNXM1562840; metacycM:D-Alanyl-SulM), C17H31N4O9PS*2, charge 0, SMILES [*]N[C@@H](COP(=O)([O-])OCC(C)(C)[C@@H](O)C(=O)NCCC(=O)NCCSC(=O)[C@@H](C)[NH3+])C([*])=O
- a D-glutamyl-[D-glutamyl-carrier protein] (MNXM1562847; metacycM:D-glutamyl-D-glutamyl-PCP), C19H32N4O11PS*2, charge -1, SMILES [*]N[C@@H](COP(=O)([O-])OCC(C)(C)[C@@H](O)C(=O)NCCC(=O)NCCSC(=O)[C@H]([NH3+])CCC(=O)[O-])C([*])=O
- a holo-[D-glutamyl-carrier protein] (MNXM1562845; metacycM:D-Glutamyl-Carrier-Proteins), C14H25N3O8PS*2, charge -1, SMILES [*]N[C@@H](COP(=O)([O-])OCC(C)(C)[C@@H](O)C(=O)NCCC(=O)NCCS)C([*])=O
- a D-glutamyl-gamma-D-alanyl-[SulM alanyl-carrier protein domain] (MNXM1562887; metacycM:Gamma-D-glutamyl-L-alanyl-SulM), C22H37N5O12PS*2, charge -1, SMILES [*]N[C@@H](COP(=O)([O-])OCC(C)(C)[C@@H](O)C(=O)NCCC(=O)NCCSC(=O)[C@@H](C)NC(=O)CC[C@@H]([NH3+])C(=O)[O-])C([*])=O
- H(+) (MNXM1; mnx:PROTON), H, charge 1, SMILES [H+]

The same reaction in each source database:
- MetaCyc RXN-23284: a D-alanyl-[SulM alanyl-carrier protein domain] + a D-glutamyl-[D-glutamyl-carrier protein] => a D-glutamyl-gamma-D-alanyl-[SulM alanyl-carrier protein domain] + a holo-[D-glutamyl-carrier protein] + H+
